Type: synthetic organic

Targets:
TAS2R14 [TAS2R14] (agonist; pEC50 6.3; human; PMID 30009876, 38776963)
TAS2R31 [TAS2R31] (agonist; pEC50 6.3; human; PMID 15537898)
TAS2R43 [TAS2R43] (agonist; pEC50 7.1; human; PMID 15537898)

Ligand: aristolochic acid